Reaction: 5-fluoro-5-deoxy-D-ribulose 1-phosphate (MNXM10306) = fluoroacetaldehyde (MNXM2121) + dihydroxyacetone phosphate (MNXM77)
Mass and charge balanced.
Compounds:
- 5-fluoro-5-deoxy-D-ribulose 1-phosphate (MNXM10306; metacycM:CPD-12707), C5H8FO7P, charge -2, SMILES O=C(COP(=O)([O-])[O-])[C@H](O)[C@H](O)CF
- fluoroacetaldehyde (MNXM2121; chebi:14272), C2H3FO, charge 0, SMILES O=CCF
- dihydroxyacetone phosphate (MNXM77; chebi:57642), C3H5O6P, charge -2, SMILES O=C(CO)COP(=O)([O-])[O-]

The same reaction in each source database:
- MetaCyc: 5-fluoro-5-deoxy-D-ribulose 1-phosphate => fluoroacetaldehyde + glycerone phosphate
- ModelSEED: (3R,4S)-5-fluoro-5-deoxy-d-ribulose-1-phosphate = Glycerone-phosphate + Fluoroacetaldehyde

Names: 5-fluoro-5-deoxy-d-ribulose-1-phosphate aldolase; RXN-11745.c

Source identifiers: MetaCyc RXN-11745, ModelSEED rxn22095
MetaNetX MNXR117134
